RFFL
Type: protein
Organism: Homo sapiens
Identifier: Q8WZ73
Protein name: E3 ubiquitin-protein ligase rififylin

Curated causal relations that act on it:
- GNA12 (Guanine nucleotide-binding protein subunit alpha-12) increases the expression of RFFL by transcriptional regulation (indirect).
  Evidence (PMID 22609986; Homo sapiens, HEK-293 cell): LPA and Gα12 may upregulate the expression of an E3 ubiquitin ligase that catalyzes the polyubiquitination of PRR5L.
- Ub:E2 (complex: E2 conjugating enzyme, Ubiquitin) up-regulates the activity of RFFL by ubiquitination.
  Evidence (PMID 34199813; Homo sapiens): The ubiquitination process is mediated sequentially by three classes of enzymes consisting of a Ub-activating enzyme E1, a Ub-conjugating enzyme E2, and a Ub ligase E3. Ub is first activated by E1 in an adenosine 5′-triphosphate (ATP)-dependent manner t